Compound: Cefoperazone sodium
KEGG compound C08112

[Properties]
  Formula: C25H26N9O8S2. Na
  Exact mass: 667.1243
  Mol weight: 667.65

[Comment]
  Same as: D00918

[Cross-references]
  CAS: 62893-20-3
  PubChem: 10312
  ChEBI: 3494
  NIKKAJI: J37.217J
